Molecular mechanisms of hepcidin regulation
Hepcidin and sports anemia. Wei-Na Kong, et al. Cell Biosci. 2014;4:19-19. PMC4008387, F2

Molecular mechanisms of hepcidin regulation. So far, three molecular pathways are found to be involved in the regulation of hepcidin, JAK/STAT3, BMP/SMAD and HFE/TfR2 pathways. Inflammatory stimuli, such as IL-6, induce hepcidin synthesis through the JAK/STAT3 pathway. Hepatic cellular iron can increase the expression of BMP-6. The released BMP6 then interacts with BMPR and HJV to form a complex and activates the SMAD pathway. The SMAD pathway involves phosphorylation of SMAD1, 5, and 8 (pSMADs), formation of pSMADs/SMAD4 complex, and the subsequent translocation of this complex to the nucleus to activate the expression of the hepcidin gene. Extracellular Tf-Fe2+ mediates a second iron signal. When the serum transferrin saturation increases, Tf-Fe2+ displaces HFE from TfR1. HFE then interacts with TfR2 to form the HFE/TfR2 complex. The HFE/TfR2 complex activates hepcidin transcription via HJV/BMP/SMAD and/or ERK/MAPK signaling pathway. Furthermore, HJV is subjected to cleavage by furin and TMPRSS6 to form a soluble HJV (sHJV), which can selectively inhibit BMP-induced hepcidin expression. Furin and TMPRSS6 can be regulated by hypoxia via HIF-1. Erythropoiesis may control hepcidin expression by EPO production. EPO subsequently stimulates GDF15 expression, which acts together with TWSG1 to inhibit hepatic hepcidin expression by inhibiting the BMP/SMAD pathway.

Candidate Homo sapiens genes, from OCR of the figure and alias matching: EPO, FURIN, TMPRSS6, GDF15, BMP6, HJV, TFR2, SMAD5, SMAD1, STAT3, SMAD4, HAMP
